Pathway: UDP-N-acetyl-alpha-D-glucosamine biosynthesis
Organism: Thermus thermophilus (strain ATCC 27634 / DSM 579 / HB8)

Class: Nucleotide-sugar biosynthesis

Sub-pathway: N-acetyl-alpha-D-glucosamine 1-phosphate from alpha-D-glucosamine 6-phosphate (route II)
Step 2 of 2: Bifunctional protein GlmU, gene glmU (TTHA0385), UniProt Q5SLA8, EC 2.7.7.23, 2.3.1.157
  alpha-D-glucosamine 1-phosphate + acetyl-CoA = N-acetyl-alpha-D-glucosamine 1-phosphate + CoA + H(+) [RHEA:13725]
  N-acetyl-alpha-D-glucosamine 1-phosphate + UTP + H(+) = UDP-N-acetyl-alpha-D-glucosamine + diphosphate [RHEA:13509]
  Cofactors: Mg(2+)
  Location: Cytoplasm
  Evidence for the pathway: by sequence model

Sub-pathway: UDP-N-acetyl-alpha-D-glucosamine from N-acetyl-alpha-D-glucosamine 1-phosphate
Step 1 of 1: Bifunctional protein GlmU, gene glmU (TTHA0385), UniProt Q5SLA8, EC 2.7.7.23, 2.3.1.157
  alpha-D-glucosamine 1-phosphate + acetyl-CoA = N-acetyl-alpha-D-glucosamine 1-phosphate + CoA + H(+) [RHEA:13725]
  N-acetyl-alpha-D-glucosamine 1-phosphate + UTP + H(+) = UDP-N-acetyl-alpha-D-glucosamine + diphosphate [RHEA:13509]
  Cofactors: Mg(2+)
  Location: Cytoplasm
  Evidence for the pathway: by sequence model
